Anagrelide hydrochloride (USP)
KEGG drug D02933
Also called: Agrylin (TN); Xagrid (TN)

## Properties
Formula: C10H7Cl2N3O. HCl
Exact mass: 290.9733
Mol weight: 292.54

## Efficacy
Thrombocythemia treatment, Platelet aggregation inhibitor, Phosphodiesterase inhibitor

## Targets
PDE3

## Pathways of the targets
Purine metabolism (hsa00230)

## Metabolism
Enzyme: CYP1A1, CYP1A2

## Class
Cardiovascular agent
DG01507  Phosphodiesterase III inhibitor
Metabolizing enzyme substrate
DG01891  CYP1A1 substrate
DG01892  CYP1A2 substrate

## Classification
Anatomical Therapeutic Chemical (ATC) classification > L ANTINEOPLASTIC AND IMMUNOMODULATING AGENTS > L01 ANTINEOPLASTIC AGENTS > L01X OTHER ANTINEOPLASTIC AGENTS > L01XX Other antineoplastic agents > L01XX35 Anagrelide
Drug groups > Cardiovascular agent > DG01507  Phosphodiesterase III inhibitor > DG00727  Anagrelide
Drug groups > Metabolizing enzyme substrate > DG01891  CYP1A1 substrate > DG00727  Anagrelide
Drug groups > Metabolizing enzyme substrate > DG01892  CYP1A2 substrate > DG00727  Anagrelide
Target-based classification of drugs > Enzymes > Hydrolases (EC3) > Phosphodiesterases > PDE3
New drug approvals in Europe [br08329.html] > European public assessment reports (EPAR) authorised medicine
Drug metabolizing enzymes and transporters [br08309.html] > Drug metabolizing enzymes

## Comment
ATC code: L01XX35
Chemical structure group: DG00727
Product (DG00727): D10255<JP/US>

## Cross-references
CAS: 58579-51-4
PubChem: 17397090
ChEBI: 55345
LigandBox: D02933
J-GLOBAL: J244.913G
